fusicoccin A biosynthesis

Organisms with evidence: Methanothermobacter marburgensis str. Marburg, Homo sapiens, Arabidopsis thaliana, Croton sublyratus, Pantoea agglomerans, Rhodobacter capsulatus, Capsicum annuum, Hevea brasiliensis, Saccharomyces cerevisiae, Diaporthe amygdali, Alternaria brassicicola ATCC 96836, Penicillium paxilli ATCC 26601, Aspergillus clavatus, Aspergillus stellatus
Source: MetaCyc
The source copy stores no step order; order and directions below are inferred from shared metabolites.

Reactions in order:
1. (2E,6E)-farnesyl diphosphate + isopentenyl diphosphate => geranylgeranyl diphosphate + diphosphate (EC 2.5.1.29; FARNESYLTRANSTRANSFERASE-RXN)
   enzyme: ω,E,E,E-geranyl-geranyl diphosphate synthase [Methanothermobacter marburgensis], encoded by idsA (MTBMA_c05390); activated by Mn2+ (allosteric), Mg2+ (allosteric)
   enzyme: farnesyltranstransferase [Homo sapiens], encoded by GGPS1 (O95749)
   enzyme: geranylgeranyl pyrophosphate synthase [Arabidopsis thaliana], encoded by GGPS3 (At3g14550), GGPS1 (At4g36810); located in chloroplast, etioplast
   enzyme: geranylgeranyl diohosphate synthase, gene not recorded (protein phomopsene synthase)
   enzyme: geranylgeranyl pyrophosphate synthase [Arabidopsis thaliana], encoded by GGPS2 (At2g23800), GGPS4 (At2g18640); located in endoplasmic reticulum
   enzyme: geranylgeranyl pyrophosphate synthase [Croton sublyratus], encoded by GGPP (Q9SSU0)
   enzyme: geranylgeranyl diphosphate synthase [Pantoea agglomerans], encoded by crtE (P22873)
   enzyme: farnesyltranstransferase [Rhodobacter capsulatus], encoded by crtE (RCAP_rcc00684)
   enzyme: geranylgeranyl pyrophosphate synthase [Capsicum annuum], encoded by GGPPS (P80042)
   enzyme: geranylgeranyl pyrophosphate synthase [Hevea brasiliensis], encoded by hbgg (Q94ID7)
   enzyme: farnesyltranstransferase [Saccharomyces cerevisiae], encoded by BTS1 (YPL069C)
   enzyme: fusicoccadiene synthase [Diaporthe amygdali], encoded by PaDC4:GGS (A2PZA5)
   enzyme: geranylgeranyl diphosphate synthase [Alternaria brassicicola ATCC 96836], encoded by FS (C9K2Q3)
   enzyme: geranylgeranyl pyrophosphate synthase [Arabidopsis thaliana], encoded by GGPS6 (At1g49530); located in mitochondrion
   enzyme: geranylgeranyl diphosphate synthase [Penicillium paxilli ATCC 26601], encoded by paxG (Q9C446); located in peroxisome
   enzyme: geranylgeranyl diphosphate synthase [Aspergillus clavatus], encoded by OC (ACLA_076850); cofactors: Mg2+
   enzyme: geranylgeranyl diphosphate synthase, gene not recorded (protein stellata-2,6,19-triene synthase); cofactors: Mg2+
   enzyme: geranylgeranyl pyrophosphate synthase [Diaporthe amygdali], encoded by PS
   enzyme: geranylgeranyl pyrophosphate synthase [Aspergillus stellatus], encoded by Stl-SS
2. geranylgeranyl diphosphate => fusicocca-2,10(14)-diene + diphosphate (EC 4.2.3.43; RXN-10632)
   enzyme: fusicocca-2,10(14)-diene synthase [Alternaria brassicicola ATCC 96836], encoded by FS (C9K2Q3)
   enzyme: fusicocca-2,10(14)-diene synthase [Diaporthe amygdali], encoded by PaDC4:GGS (A2PZA5)
3. fusicocca-2,10(14)-diene => fusicocca-2,10(14)-diene-8β,16-diol (RXN-15599)
   no enzyme is linked to this step in the database
4. fusicocca-2,10(14)-diene-8β,16-diol + 2-oxoglutarate + oxygen => 8β-hydroxyfusicocca-1,10(14)-diene-16-al + succinate + CO2 + H2O (EC 1.14.20.-; RXN-15600)
   enzyme: fusicocca-2,10(14)-diene-8β,16-diol dioxygenase [Diaporthe amygdali], encoded by fc-dox (E0D7H6)
5. 8β-hydroxyfusicocca-1,10(14)-diene-16-al + NAD(P)H + H+ => fusicocca-1,10(14)-diene-8β,16-diol + NAD(P)+ (EC 1.1.1.-; RXN-15601)
   enzyme: 8β-hydroxyfusicocca-1,10(14)-diene-16-al reductase [Diaporthe amygdali], encoded by fc-sdr (D7UTD0)
6. fusicocca-1,10(14)-diene-8β,16-diol => fusicoccin P (RXN-15602)
   no enzyme is linked to this step in the database
7. fusicoccin P + prenyl diphosphate => fusicoccin J + diphosphate (EC 2.5.1.-; RXN-15603)
   enzyme: fusicoccin P O-glucose prenyltransferase [Diaporthe amygdali], encoded by PAPT (H7CE84)
8. fusicoccin J => fuscicoccin A (RXN-15604)
   no enzyme is linked to this step in the database

Genes (20): idsA, GGPS1, GGPS3, GGPS2, GGPP, crtE, GGPPS, hbgg, BTS1, PaDC4:GGS, FS, GGPS6, paxG, OC, GGPS4, PS, Stl-SS, fc-dox, fc-sdr, PAPT

Identifier: PWY-6659
Pathway class: Diterpenoid Biosynthesis
Expected taxonomic range: Fungi
